Protein complexes predicted from mass spectrometry experiments, hu.MAP 3.0, confidence level 1 of 6 (1 is the highest)
Organism: Homo sapiens
Each line gives the genes, then the name.

RNASE9, CLYBL -> Complex 04680.1
FMN1, CYP2S1 -> Complex 04681.1
GAREM2, OR6Q1, GAREM1 -> Complex 04682.1
LBX2, SPATA33 -> Complex 04683.1
ASXL1, BAP1 -> Complex 04684.1
CENPS, CFAP68 -> Complex 04685.1
MRPL19, MRPL9, MRPL44 -> Complex 04686.1
ANKS3, ZNF214 -> Complex 04687.1
CCNE2, FGR, CCNO, CCNE1, CDKN1A, CCNB3 -> Complex 04688.1
CTAGE8, CREM, MIA3, CTAGE6, MIA2, CTAGE1 -> Complex 04689.1
TTLL1, TPGS2, SANBR, TPGS1, LRRC49, TBC1D19, NICN1, CSTPP1 -> Complex 04690.1
IL9R, RETSAT, CDHR5 -> Complex 04691.1
IL3RA, SLC22A6 -> Complex 04692.1
RBM6, RBM3, ZNF638, RBM12B, KLF13 -> Complex 04693.1
ESPL1, KLHL34, DDX11 -> Complex 04694.1
PFKM, PCID2, DHRS13 -> Complex 04695.1
PABPC4L, ELAVL2, ELAVL3, TWIST2 -> Complex 04696.1
CDC37L1, STK35 -> Complex 04697.1
IDUA, LAMB3, PCSK9, TOR3A -> Complex 04698.1
CFAP97D1, S100A2, CARTPT -> Complex 04699.1
ETF1, GSPT2 -> Complex 04700.1
RASGEF1B, DNAAF8 -> Complex 04701.1
EIF4E, EIF4EBP1, EIF4EBP2 -> Complex 04702.1
EIF4A1, EIF4A2, IBA57 -> Complex 04703.1
PDHX, PDHA1, PDHB, STAT5B, PDK1, PDK3 -> Complex 04704.1
CLK1, TRA2A, RALY -> Complex 04705.1
P01848, SCPEP1 -> Complex 04706.1
NCF1, MRE11 -> Complex 04707.1
EPB41, WWC1 -> Complex 04708.1
UEVLD, MORN4, NYAP2 -> Complex 04709.1
RPS19, RPS29, RPS28, H2AC20 -> Complex 04710.1
SLF2, SMC5, EID3, SIMC1, NSMCE1, ZNF597, NSMCE2, NSMCE3, SMC6, NSMCE4A -> Complex 04711.1
ROR1, MOGAT3, BSDC1, SERPINB13 -> Complex 04712.1
VSIG2, XPO6, XPO5 -> Complex 04713.1
C1QC, CHI3L1, CEACAM6, RHBDD1 -> Complex 04714.1
OIP5, MIS18BP1, CCDC170, MIS18A -> Complex 04715.1
CRIP2, FMNL2 -> Complex 04716.1
FBN1, NTN5 -> Complex 04717.1
HERC4, DCXR, SPHK1 -> Complex 04718.1
ADGRF1, KIAA1586, P2RX2 -> Complex 04719.1
